Sulfatase oxidation in Bos taurus (Bovine)

Class: Protein modification

Member: Formylglycine-generating enzyme, gene SUMF1, UniProt Q0P5L5, EC 1.8.3.7
  L-cysteinyl-[sulfatase] + 2 a thiol + O2 = an organic disulfide + 3-oxo-L-alanyl-[sulfatase] + hydrogen sulfide + H2O + H(+) [RHEA:51152]
  Cofactors: Cu(2+)
  Location: Endoplasmic reticulum lumen
  Function: Oxidase that catalyzes the conversion of cysteine to 3-oxoalanine on target proteins, using molecular oxygen and an unidentified reducing agent. 3-oxoalanine modification, which is also named formylglycine (fGly), occurs in the maturation of arylsulfatases and some alkaline phosphatases that use the hydrated form of 3-oxoalanine as a catalytic nucleophile. Known substrates include GALNS, ARSA, STS and ARSE.
  Evidence for the pathway: by similarity
